Text mining of the figure suggests these Homo sapiens genes: SOD2, CYP1A1, SOD1, AHR, SOD3, PON1

Caption: Hypothesis of AhR-mediated regulation of intracellular ROS. Different pathways of the AhR are activated at the same time, one leading to an increase in cellular ROS and the other(s) resulting in an antioxidant response. Possible antioxidant mechanisms are AhR-triggered activation of Nrf2, SOD, PONs, Srxn, CYP1A1/2, or, very likely, other enzymes which remain to be identified. Depending on the cell type, organ, ligand, or additional factors, either the prooxidant or the antioxidant AhR pathway predominates.
Paper: Antioxidant Functions of the Aryl Hydrocarbon Receptor. Cornelia Dietrich. Stem Cells Int. 2016;2016:7943495. PMC5088273, F2
Pathway figure: Hypothesis of AhR-mediated regulation of intracellular ROS
